Olaparib Predicted Metabolism Pathway (SMP0174550, PW176225)

Organism: Homo sapiens
Category: Metabolic

Summary:
Metabolites of Olaparib are predicted with biotransformer.

Proteins:
Cytochrome P450 3A4 (CYP3A4, P08684)

Compounds and other labels in the diagram:
Liver

References:
PMID 35536252, PMID 11181494, PMID 3460094, PMID 3267210